14-(N,N-dimethylleucyloxy)paspalinine, 14-(leucyloxy)paspalinine, 14-hydroxypaspalinine biosynthetic gene cluster from Aspergillus alliaceus ATCC 20738 (MIBiG BGC0002149)

Organism: Aspergillus alliaceus ATCC 20738 (NCBI taxon 209559)
Biosynthetic class: NRPS, Type I; terpene, Diterpene (prenyltransferases aceC; synthases aceB)
Locus: OK546695.1, positions 1-40000. Evidence linking the locus to the compound: Knock-out studies; Heterologous expression; Gene expression correlated with compound production
Annotation: completeness complete, quality questionable.

Compounds
14-(N,N-dimethylleucyloxy)paspalinine: C35H46N2O6, 591.3400 Da; SMILES O=C1[C@@H]2O[C@](C3=C1)(OC2(C)C)CC[C@]([C@@]3(O)[C@@H](OC([C@H](CC(C)C)N(C)C)=O)C4)(C)[C@@]([C@]4([H])C5)(C)C6=C5C7=CC=CC=C7N6; structure evidence: NMR; Mass spectrometry
14-(leucyloxy)paspalinine: C33H42N2O6, 563.3000 Da; SMILES O=C1[C@@H]2O[C@](C3=C1)(OC2(C)C)CC[C@]([C@@]3(O)[C@@H](OC([C@H](CC(C)C)N)=O)C4)(C)[C@@]([C@]4([H])C5)(C)C6=C5C7=CC=CC=C7N6; structure evidence: NMR; Mass spectrometry
14-hydroxypaspalinine: SMILES C[C@]12CC[C@]34C(=CC(=O)[C@H](O3)C(O4)(C)C)[C@@]1([C@H](C[C@@H]5[C@@]2(C6=C(C5)C7=CC=CC=C7N6)C)O)O; structure evidence: NMR; Mass spectrometry; database ids pubchem:10072409

Genes, in cluster order
aceQ (UOH28366.1; 502 aa, - strand): AceQ. predicted role: biosynthetic, additional; mutant: 13-desoxypaxilline producer; domains p450
aceR (UOH28367.1; 528 aa, - strand): AceR. predicted role: biosynthetic, additional; domains p450
aceT (UOH28375.1; 291 aa, + strand): AceT
aceP (UOH28369.1; 512 aa, + strand): AceP. predicted role: biosynthetic, additional; domains p450
aceC (UOH28370.1; 316 aa, - strand): AceC. predicted role: biosynthetic; domains fung_ggpps2
aceB (UOH28368.1; 245 aa, + strand): AceB. mutant: accumulates epoxidised GGI
aceM (UOH28371.1; 486 aa, + strand): AceM. predicted role: other
aceA (UOH28372.1; 357 aa, + strand): AceA
aceG (UOH28373.1; 372 aa, + strand): AceG. predicted role: biosynthetic; domains fung_ggpps, fung_ggpps2
aceN (UOH28374.1; 1289 aa, + strand): AceN. predicted role: biosynthetic; domain order AMP-binding - PCP - Condensation_DCL

References: PMID 35315670